Kif26b (MGI:MGI:2447076)
GO-CAM causal activity model. Organism: Mus musculus.

Annotated activities:
- Kif26b acts causally upstream of or within positive regulation of cell-cell adhesion [mutant phenotype: PMID 20439720]
- Kif26b acts causally upstream of or within establishment of cell polarity (occurs in metanephric mesenchyme; occurs in mesenchymal stem cell) [mutant phenotype: PMID 20439720]
- Kif26b acts causally upstream of or within ureteric bud invasion [mutant phenotype: PMID 20439720]
- Kif26b has protein binding; input Nedd4 [physical interaction: PMID 22737231]